REXO4
Organism: Homo sapiens
Identifier: Q9GZR2
Protein name: RNA exonuclease 4

Regulation collected from pathway and interaction resources:
TP53 (Cellular tumor antigen p53) induces transcription of REXO4 [ARACNe-GTEx, HTRI, HTRIdb, DoRothEA confidence D; PMID 16980608]
Binding partners, no direction known: ESR2 [HPRD, SPIKE; PMID 10908561, 16189514]

Intercellular roles and location: intracellular